EC 3.1.2.23: 4-hydroxybenzoyl-CoA thioesterase (BRENDA)
Reaction: 4-hydroxybenzoyl-CoA + H2O = 4-hydroxybenzoate + CoA
Class: Hydrolases > Acting on ester bonds > Thioester hydrolases
Synonyms: Hydrolase, 4-hydroxybenzoyl coenzyme A, 4-hydroxybenzoyl coenzyme A hydrolase, 4-hydroxybenzoyl coenzyme A thioesterase, 4-HBA-CoA thioesterase, benzoyl-coenzyme A thioesterase, 4-hydroxybenzoyl-coenzyme A thioesterase
BRENDA pathways: 3-phenylpropionate degradation; acetate fermentation; acetyl CoA biosynthesis
KEGG pathways: Benzoate degradation; Biosynthesis of secondary metabolites; Microbial metabolism in diverse environments; Pyruvate metabolism; Ubiquinone and other terpenoid-quinone biosynthesis
MetaCyc pathways: 2-oxobutanoate degradation II; 4-chlorobenzoate degradation; 4-hydroxybenzoate biosynthesis III (plants); benzoate biosynthesis I (CoA-dependent, beta-oxidative); gamma-butyrobetaine degradation I; salicylate biosynthesis III; salicylate degradation IV

Chang, K.H.; Liang, P.H.; Beck, W.; Scholten, J.D.; Dunaway-Mariano, D. Isolation and characterization of the three polypeptide components of 4-chlorobenzoate dehalogenase from Pseudomonas sp. strain CBS-3 (1992), Biochemistry, 31, 5605-5610.
Organisms: Pseudomonas sp., Pseudomonas sp. CBS-3
Substrates and products: 4-Chlorobenzoyl-CoA + H2O -> 4-Chlorobenzoate + CoA [Pseudomonas sp., Pseudomonas sp. CBS-3]; 4-Hydroxybenzoyl-CoA + H2O -> 4-Hydroxybenzoate + CoA [Pseudomonas sp., Pseudomonas sp. CBS-3]; Benzoyl-CoA + H2O -> Benzoate + CoA [Pseudomonas sp., Pseudomonas sp. CBS-3]
KM: 0.0045 mM for 4-hydroxybenzoyl-CoA [Pseudomonas sp.]; 0.19 mM for 4-chlorobenzoyl-CoA [Pseudomonas sp.]; 0.2 mM for benzoyl-CoA [Pseudomonas sp.]
kcat: 0.123 s-1 for 4-Chlorobenzoate [Pseudomonas sp.]; 0.26 s-1 for benzoyl-CoA [Pseudomonas sp.]; 6.8 s-1 for 4-hydroxybenzoyl-CoA [Pseudomonas sp.]
Subunits: tetramer (4 * 16107, calculation from nucleotide sequence) [Pseudomonas sp.]; tetramer (4 * 16000, SDS-PAGE) [Pseudomonas sp.]
Molecular weight: 16000 Da (4 * 16000, SDS-PAGE) [Pseudomonas sp.]; 16107 Da (4 * 16107, calculation from nucleotide sequence) [Pseudomonas sp.]; 66000 Da (gel filtration) [Pseudomonas sp.]
Cloning: expression in Escherichia coli [Pseudomonas sp.]

Dunaway-Mariano, D.; Babbitt, P.C. On the origins and functions of the enzymes of the 4-chlorobenzoate to 4-hydroxybenzoate converting pathway (1994), Biodegradation, 5, 259-276.
Organisms: Arthrobacter sp., Arthrobacter sp. SU / DSM 20407, Pseudomonas sp., Pseudomonas sp. CBS-3, Arthrobacter sp. 4-CB1
Substrates and products: 4-Hydroxybenzoyl-CoA + H2O -> 4-Hydroxybenzoate + CoA [Pseudomonas sp., Arthrobacter sp., Arthrobacter sp. SU / DSM 20407, Arthrobacter sp. 4-CB1, Pseudomonas sp. CBS-3]
Subunits: tetramer (4 * 16000, SDS-PAGE) [Pseudomonas sp.]
Molecular weight: 16000 Da (4 * 16000, SDS-PAGE) [Pseudomonas sp.]; 66000 Da (gel filtration) [Pseudomonas sp.]
Cloning: expression in Escherichia coli [Pseudomonas sp.]

Benning, M.M.; Wesenberg, G.; Liu, R.; Taylor, K.L.; Duinaway-Mariano, D.; Holden, H.M. The three-dimensional structure of 4-hydroxybenzoyl-CoA thioesterase from Pseudomonas sp. strain CBS-3 (1998), J. Biol. Chem., 273, 33572-33579.
Organisms: Pseudomonas sp., Pseudomonas sp. CBS-3
Reaction and mechanism: 4-Hydroxybenzoyl-CoA + H2O = 4-hydroxybenzoate + CoA (mechanism) [Pseudomonas sp.]
Natural substrates and products: 4-Hydroxybenzoyl-CoA + H2O -> ? (the enzyme is involved in the pathway by which this organism converts 4-chlorobenzoate to 4-hydroxybenzoate) [Pseudomonas sp., Pseudomonas sp. CBS-3]
Substrates and products: 4-Hydroxybenzoyl-CoA + H2O -> 4-Hydroxybenzoate + CoA [Pseudomonas sp., Pseudomonas sp. CBS-3]

Zhuang, Z.; Song, F.; Zhang, W.; Taylor, K.; Archambault, A.; Dunaway-Mariano, D.; Dong, J.; Carey, P.R. Kinetic, Raman, NMR, and site-directed mutagenesis studies of the Pseudomonas sp. strain CBS3 4-hydroxybenzoyl-CoA thioesterase active site (2002), Biochemistry, 41, 11152-11160.
Organisms: Pseudomonas sp., Pseudomonas sp. CBS3
Reaction and mechanism: 4-Hydroxybenzoyl-CoA + H2O = 4-hydroxybenzoate + CoA (catalytic sites of wild-type and mutant enzymes, substrate binding modifications, reaction kinetics) [Pseudomonas sp.]
Natural substrates and products: 4-Hydroxybenzoyl-CoA + H2O -> 4-Hydroxybenzoate + CoA [Pseudomonas sp., Pseudomonas sp. CBS3]
Inhibitors (-): 4-hydroxyphenacyl-CoA [Pseudomonas sp.]
Ki: 0.0011 mM for 4-hydroxyphenacyl-CoA (mutant R126L, pH 7.5, 25°C) [Pseudomonas sp.]; 0.0012 mM for 4-hydroxyphenacyl-CoA (mutant R88A, pH 7.5, 25°C) [Pseudomonas sp.]; 0.0014 mM for 4-hydroxyphenacyl-CoA (wild-type enzyme, pH 7.5, 25°C) [Pseudomonas sp.]; 0.0018 mM for 4-hydroxyphenacyl-CoA (mutant D17E, pH 7.5, 25°C) [Pseudomonas sp.]; 0.0021 mM for 4-hydroxyphenacyl-CoA (mutant R128A, pH 7.5, 25°C) [Pseudomonas sp.]; 0.004 mM for 4-hydroxyphenacyl-CoA (mutant K90A, pH 7.5, 25°C) [Pseudomonas sp.]
KM: 0.00014 mM for 4-hydroxybenzoyl-CoA (mutant K90A, pH 7.5, 25°C) [Pseudomonas sp.]; 0.0024 mM for 4-hydroxybenzoyl-CoA (mutant D17E, pH 7.5, 25°C) [Pseudomonas sp.]; 0.0045 mM for 4-hydroxybenzoyl-CoA (mutant R88A, pH 7.5, 25°C) [Pseudomonas sp.]; 0.005 mM for 4-hydroxybenzoyl-CoA (mutant R126L, pH 7.5, 25°C) [Pseudomonas sp.]; 0.0052 mM for 4-hydroxybenzoyl-CoA (mutant R89L, pH 7.5, 25°C) [Pseudomonas sp.]; 0.006 mM for 4-hydroxybenzoyl-CoA (wild-type enzyme, pH 7.5, 25°C) [Pseudomonas sp.]; 0.0073 mM for 4-hydroxybenzoyl-CoA (mutant R128A, pH 7.5, 25°C) [Pseudomonas sp.]
kcat: 0.00055 s-1 for 4-hydroxybenzoyl-CoA (mutant D17N, pH 7.5, 25°C) [Pseudomonas sp.]; 0.00084 s-1 for 4-hydroxybenzoyl-CoA (mutant D17S, pH 7.5, 25°C) [Pseudomonas sp.]; 0.11 s-1 for 4-hydroxybenzoyl-CoA (mutant R126L, pH 7.5, 25°C) [Pseudomonas sp.]; 0.13 s-1 for 4-hydroxybenzoyl-CoA (mutant R88A, pH 7.5, 25°C) [Pseudomonas sp.]; 0.14 s-1 for 4-hydroxybenzoyl-CoA (mutant K90A, pH 7.5, 25°C) [Pseudomonas sp.]; 0.15 s-1 for 4-hydroxybenzoyl-CoA (mutant R128A, pH 7.5, 25°C) [Pseudomonas sp.]; 0.18 s-1 for 4-hydroxybenzoyl-CoA (wild-type enzyme and mutant R89L, pH 7.5, 25°C) [Pseudomonas sp.]; 0.48 s-1 for 4-hydroxybenzoyl-CoA (mutant D17E, pH 7.5, 25°C) [Pseudomonas sp.]
Variants: D17E (site-directed mutagensis, increased activity) [Pseudomonas sp.]; D17N (site-directed mutagensis, highly reduced activity) [Pseudomonas sp.]; D17S (site-directed mutagensis, highly reduced activity) [Pseudomonas sp.]; K90A (site-directed mutagensis, enhanced sensitivity against inhibitor 4-hydroxyphenacyl-CoA) [Pseudomonas sp.]; R126L (site-directed mutagensis, slightly reduced activity) [Pseudomonas sp.]; R128A (site-directed mutagensis, similar to the wild-type enzyme) [Pseudomonas sp.]; R88A (site-directed mutagensis, slightly reduced activity) [Pseudomonas sp.]; R89L (site-directed mutagensis, similar to the wild-type enzyme) [Pseudomonas sp.]
Names used: 4-HBA-CoA thioesterase [Pseudomonas sp.]; 4-hydroxybenzoyl coenzyme A hydrolase [Pseudomonas sp.]; 4-hydroxybenzoyl coenzyme A thioesterase [Pseudomonas sp.]; Hydrolase, 4-hydroxybenzoyl coenzyme A [Pseudomonas sp.]

Thoden, J.B.; Holden, H.M.; Zhuang, Z.; Dunaway-Mariano, D. X-ray crystallographic analyses of inhibitor and substrate complexes of wild-type and mutant 4-hydroxybenzoyl-CoA thioesterase (2002), J. Biol. Chem., 277, 27468-27476.
Organisms: Pseudomonas sp., Pseudomonas sp. CBS-3
Reaction and mechanism: 4-Hydroxybenzoyl-CoA + H2O = 4-hydroxybenzoate + CoA (substrate and inhibitor binding by wild-type and mutant D17N enzymes, reaction mechanism and active site structure) [Pseudomonas sp.]
Natural substrates and products: 4-Hydroxybenzoyl-CoA + H2O -> 4-Hydroxybenzoate + CoA (enzyme is part of the dehalogenation pathway of 4-chlorobenzoyl-CoA in soil bacteria) [Pseudomonas sp., Pseudomonas sp. CBS-3]
Substrates and products: 4-Hydroxybenzoyl-CoA + H2O -> 4-Hydroxybenzoate + CoA [Pseudomonas sp., Pseudomonas sp. CBS-3]
Inhibitors (-): 4-hydroxybenzyl-CoA [Pseudomonas sp.]; 4-hydroxyphenacyl-CoA [Pseudomonas sp.]
KM: kinetics and thermodynamic of enzyme-ligand binding [Pseudomonas sp.]
Variants: D17N (site-directed mutagensis, role of Asp17 in ligand binding) [Pseudomonas sp.]
Crystal structure: purified wild-type enzyme with bound inhibitors, 14 mg/ml protein solution containing 10 mM HEPES, pH 7.0, 200 mM KCl, 5 mM 4-hydroxyphenacyl-CoA or 4-hydroxybenzyl-CoA, addition of solution containing 10% polyethylene glycol 8000, 2% Me2SO4, 10 mM succinate, pH 5.0 at room temperature, larger crystals are obtained by usage of 2-45 PEG 8000, X-ray diffracion structure determination at 1.5-1.8 A and 4°C, and analysis, D17N mutant with bound substrate 4-hydroxybenzoyl-CoA, macro-seeding into batch technique, 5 mg/ml protein solution containing 8-10% PEG 5000-O-methyl ether, 200 mM KCl, 100 mM MES, pH 6.0, 1 mM substrate, room temperature, X-ray diffraction structure determination at 3.3 A and 4°C, and analysis [Pseudomonas sp.]
Names used: Hydrolase, 4-hydroxybenzoyl coenzyme A [Pseudomonas sp.]

Thoden, J.B.; Zhuang, Z.; Dunaway-Mariano, D.; Holden, H.M. The structure of 4-hydroxybenzoyl-CoA thioesterase from arthrobacter sp. strain SU (2003), J. Biol. Chem., 278, 43709-43716.
Organisms: Arthrobacter sp., Arthrobacter sp. SU / DSM 20407
Reaction and mechanism: 4-Hydroxybenzoyl-CoA + H2O = 4-hydroxybenzoate + CoA (active site structure and ligand binding mechanism, overview) [Arthrobacter sp.]
Natural substrates and products: 4-Hydroxybenzoyl-CoA + H2O -> 4-Hydroxybenzoate + CoA (enzyme is part of the dehalogenation pathway of 4-chlorobenzoyl-CoA in soil bacteria) [Arthrobacter sp., Arthrobacter sp. SU / DSM 20407]
Substrates and products: 4-Hydroxybenzoyl-CoA + H2O -> 4-Hydroxybenzoate + CoA [Arthrobacter sp., Arthrobacter sp. SU / DSM 20407]
Inhibitors (-): 4-hydroxybenzyl-CoA [Arthrobacter sp.]; 4-hydroxyphenacyl-CoA (binding mechanism) [Arthrobacter sp.]
Ki: 0.0000003 mM for 4-hydroxyphenacyl-CoA (pH 7.5, 25°C) [Arthrobacter sp.]; 0.0006 mM for 4-hydroxybenzyl-CoA (pH 7.5, 25°C) [Arthrobacter sp.]
KM: kinetics [Arthrobacter sp.]
Subunits: tetramer (dimer of dimers, structure analysis) [Arthrobacter sp.]
pH optimum: 7.5 (assay at) [Arthrobacter sp.]
Temperature optimum: 25 °C (assay at) [Arthrobacter sp.]
Crystal structure: purified recombinant wild-type enzyme with and without bound inhibitor, hanging drop vapour diffusion method, 4°C, 18 mg/ml protein solution containing 10 mM HEPES, pH 7.5, 150 mM KCl, 1 mM 1,4-dithio-D,L-threitol, with or without 1 mM 4-hydroxyphenacyl-CoA, plus precipitant solution containing 17-20% PEG 3400, 100 mM MOPS, pH 7.0, and 200 mM LiCl, X-ray diffraction structure determination at 2.6 A resolution, and analysis [Arthrobacter sp.]
Names used: Hydrolase, 4-hydroxybenzoyl coenzyme A [Arthrobacter sp.]

Song, F.; Zhuang, Z.; Dunaway-Mariano, D. Structure-activity analysis of base and enzyme-catalyzed 4-hydroxybenzoyl coenzyme A hydrolysis (2007), Bioorg. Chem., 35, 1-10.
Organisms: Pseudomonas sp.
Protein: P56653 (CBS3, recombinantly expressed in Escherichia coli)
Substrates and products: 4-Chlorobenzoyl-CoA + H2O -> 4-Chlorobenzoate + CoA; 4-fluorobenzoyl-CoA + H2O -> 4-fluorobenzoate + CoA; 4-Hydroxybenzoyl-CoA + H2O -> 4-Hydroxybenzoate + CoA; 4-methoxybenzoyl-CoA + H2O -> 4-methoxybenzoate + CoA; 4-methylbenzoyl-CoA + H2O -> 4-methylbenzoate + CoA; 4-trifluoromethylbenzoyl-CoA + H2O -> 4-trifluoromethylbenzoate + CoA; Benzoyl-CoA + H2O -> Benzoate + CoA
KM: 0.006 mM for 4-hydroxybenzoyl-CoA (pH 7.5, 25°C); 5-20 mM for 4-fluorobenzoyl-CoA (pH 7.5, 25°C); 56 mM for 4-methoxybenzoyl-CoA (pH 7.5, 25°C); 230 mM for 4-methylbenzoyl-CoA (pH 7.5, 25°C); 300 mM for 4-trifluoromethylbenzoyl-CoA (pH 7.5, 25°C); 510 mM for benzoyl-CoA (pH 7.5, 25°C); 550 mM for 4-chlorobenzoyl-CoA (pH 7.5, 25°C)
kcat: 0.038 s-1 for 4-trifluoromethylbenzoyl-CoA (pH 7.5, 25°C); 0.047 s-1 for 4-methylbenzoyl-CoA (pH 7.5, 25°C); 0.27 s-1 for 4-methoxybenzoyl-CoA (pH 7.5, 25°C); 1 s-1 for benzoyl-CoA (pH 7.5, 25°C); 1.1 s-1 for 4-chlorobenzoyl-CoA (pH 7.5, 25°C); 9.7 s-1 for 4-fluorobenzoyl-CoA (pH 7.5, 25°C); 18.3 s-1 for 4-hydroxybenzoyl-CoA (pH 7.5, 25°C)
Names used: 4-HBA-CoA thioesterase; 4-hydroxybenzoyl coenzyme A thioesterase

Ismail, W. Benzoyl-coenzyme A thioesterase of Azoarcus evansii: properties and function (2008), Arch. Microbiol., 190, 451-460.
Organisms: Aromatoleum evansii
Protein: Q84HI6 (KB-740, DSMZ 6869, formerly designated Pseudomonas sp. KB740)
Natural substrates and products: 2,3-dihydro-2,3-dihydroxybenzoyl-CoA + H2O -> 2,3-dihydro-2,3-dihydroxybenzoate + CoA; 2-aminobenzoyl-CoA + H2O -> 2-aminobenzoate + CoA (305% relative activity with 2-aminobenzoyl-CoA compared to benzoyl-CoA as substrate); 2-fluorobenzoyl-CoA + H2O -> 2-fluorobenzoate + CoA (189% relative activity with 2-fluorobenzoyl-CoA compared to benzoyl-CoA as substrate); 2-hydroxybenzoyl-CoA + H2O -> 2-hydroxybenzoate + CoA (486% relative activity with 2-hydroxybenzoyl-CoA compared to benzoyl-CoA as substrate); 2-methylbenzoyl-CoA + H2O -> 2-methylbenzoate + CoA (10% relative activity with 2-methylbenzoyl-CoA compared to benzoyl-CoA as substrate); 4-fluorobenzoyl-CoA + H2O -> 4-fluorobenzoate + CoA (380% relative activity with 4-fluorobenzoyl-CoA compared to benzoyl-CoA as substrate); 4-Hydroxybenzoyl-CoA + H2O -> 4-Hydroxybenzoate + CoA; 4-Hydroxybenzoyl-CoA + H2O -> 4-Hydroxybenzoate + CoA (1300% relative activity with 4-hydroxybenzoyl-CoA compared to benzoyl-CoA as substrate); Benzoyl-CoA + H2O -> Benzoate + CoA; the intermediates of the pathway are processed as coenzyme A thioesters and the cleavage of the aromatic ring is non-xygenolytic
Metals and ions: K+ (recombinant enzyme tolerates up to 0.6 M KCl, 27% activity enhancement when 0.1 M KCl is added to the assay)
Inhibitors (-): 2,5-dihydroxybenzoyl-CoA (the strongest inhibitor of the di-substituted non-substrates); acetyl-CoA (inhibits the hydrolysis of benzoyl-CoA); di-substituted derivatives of benzoyl-CoA, phenylacetyl-CoA and aliphatic CoA thioesters are not hydrolyzed but some act as inhibitors; phenylacetyl-CoA (inhibits the hydrolysis of benzoyl-CoA)
KM: 0.007 mM for 4-hydroxybenzoyl-CoA (recombinant enzyme); 0.077 mM for benzoyl-CoA (recombinant enzyme)
kcat: 3 s-1 for benzoyl-CoA (recombinant enzyme); 10 s-1 for 4-hydroxybenzoyl-CoA (recombinant enzyme)
Specific activity: 10% relative activity with 2-methylbenzoyl-CoA compared to benzoyl-CoA as substrate; 100% residual benzoyl-CoA thioesterase activity with benzoyl-CoA in the presence of the non-substrate malonyl-CoA; 1300% relative activity with 4-hydroxybenzoyl-CoA compared to benzoyl-CoA as substrate; 189% relative activity with 2-fluorobenzoyl-CoA compared to benzoyl-CoA as substrate; 305% relative activity with 2-aminobenzoyl-CoA compared to benzoyl-CoA as substrate; 380% relative activity with 4-fluorobenzoyl-CoA compared to benzoyl-CoA as substrate; 486% relative activity with 2-hydroxybenzoyl-CoA compared to benzoyl-CoA as substrate; 56% residual benzoyl-CoA thioesterase activity with benzoyl-CoA in the presence of the non-substrate phenylacetyl-CoA; 70% residual benzoyl-CoA thioesterase activity with benzoyl-CoA in the presence of the non-substrate 2,5-dihydroxybenzoyl-CoA; 76% residual benzoyl-CoA thioesterase activity with benzoyl-CoA in the presence of the non-substrate acetyl-CoA; 80% residual benzoyl-CoA thioesterase activity with benzoyl-CoA in the presence of the non-substrate 2,3-dihydroxybenzoyl-CoA; 90% residual benzoyl-CoA thioesterase activity with benzoyl-CoA in the presence of the non-substrate 3,5-difluorobenzoyl-CoA; 90% residual benzoyl-CoA thioesterase activity with benzoyl-CoA in the presence of the non-substrate 3,5-dihydroxybenzoyl-CoA; 90% residual benzoyl-CoA thioesterase activity with benzoyl-CoA in the presence of the non-substrate DL-3-hydroxy-3-methylglutaryl-CoA; 90% residual benzoyl-CoA thioesterase activity with benzoyl-CoA in the presence of the non-substrate DL-methylmalonyl-CoA; benzoyl-CoA thioesterase activity is specific for aerobic growth of Azoarcus evansii on benzoate; characterization is carried out using a 5,5-dithio-bis(2-nitrobenzoic acid)-based spectrophotometric assay performed at 30°C in 100 mM Tris-HCl buffer; no benzoyl-CoA thioesterase activity can be detected in extracts of cells grown aerobically on phenylacetate and 3-hydroxybenzoate or grown anaerobically on benzoate, phenylacetate, 4-hydroxyphenylacetate and phenylalanine; the enzyme exhibits higher activity with mono-substituted derivatives of benzoyl-CoA, showing highest activity with 4-hydroxybenzoyl-CoA; the recombinant enzyme catalyzes the hydrolysis of 4-hydroxybenzoyl-CoA with a Vmax of 48 micromol/min/mg protein; the recombinant enzyme catalyzes the hydrolysis of benzoyl-CoA with a Vmax of 13 micromol/min/mg protein; 0.02 µmol/min/mg (extract of cells grown aerobically on benzoate, hydrolysis of benzoyl-CoA)
Subunits: homotetramer (4 * 16000, determined by gel filtration)
Molecular weight: 16000 Da (4 * 16000, determined by gel filtration); 62000 Da (native protein, determined by gel filtration)
pH optimum: 8.5 (recombinant enzyme)
pH range: 7.5 (recombinant enzyme shows half maximal activity); 10.5 (recombinant enzyme shows half maximal activity)
Temperature optimum: 30 °C (assay at)
Thermal stability: -20 °C (recombinant enzyme retains activity without significant loss by keeping at -20°C for several months in Tris-HCl buffer at pH 8)
Storage: -20°C, recombinant enzyme, Tris-HCl buffer, pH 8, several months stable
Cloning: the gene is cloned and overexpressed in Escherichia coli to produce a C-terminal His-tag fusion protein
Purification: by nickel chelate affinity and gel filtration chromatography
Names used: benzoyl-coenzyme A thioesterase

Li, Z.; Song, F.; Zhuang, Z.; Dunaway-Mariano, D.; Anderson, K.S. Monitoring enzyme catalysis in the multimeric state: direct observation of Arthrobacter 4-hydroxybenzoyl-coenzyme A thioesterase catalytic complexes using time-resolved electrospray ionization mass spectrometry (2009), Anal. Biochem., 394, 209-216.
Organisms: Arthrobacter sp., Arthrobacter sp. SU / DSM 20407
Substrates and products: 4-Hydroxybenzoyl-CoA + H2O -> 4-Hydroxybenzoate + CoA (the CoA pantothenic acid moiety is inserted into the outer part of the active site tunnel and the nucleotide moiety is anchored to the protein surface, whereas the hydroxybenzoyl group binds in an enclosed pocket. Product 4-hydroxybenzoate is released from the active site of the enzyme prior to the release of product CoA following catalytic turnover. 4-Hydroxybenzoate dissociates directly from the hydroxybenzoyl binding pocket more quickly than CoA can move out of the connecting tunnel) [Arthrobacter sp., Arthrobacter sp. SU / DSM 20407]
Subunits: tetramer (mass spectrometry) [Arthrobacter sp.]
Names used: 4-HBA-CoA thioesterase [Arthrobacter sp.]; 4-hydroxybenzoyl-coenzyme A thioesterase [Arthrobacter sp.]

Song, F.; Thoden, J.B.; Zhuang, Z.; Latham, J.; Trujillo, M.; Holden, H.M.; Dunaway-Mariano, D. The catalytic mechanism of the hotdog-fold enzyme superfamily 4-hydroxybenzoyl-CoA thioesterase from Arthrobacter sp. strain SU (2012), Biochemistry, 51, 7000-7016.
Organisms: Arthrobacter sp., Arthrobacter sp. SU / DSM 20407
Protein: fcbC (Q04416) [Arthrobacter sp., Arthrobacter sp. SU / DSM 20407]
Substrates and products: 4-Hydroxybenzoyl-CoA + H2O -> 4-Hydroxybenzoate + CoA [Arthrobacter sp., Arthrobacter sp. SU / DSM 20407]; residue Glu73 functions in nucleophilic catalysis, Gly65 and Gln58 contribute to transition-state stabilization via hydrogen bond formation with the thioester moiety and Thr77 orients the water nucleophile for attack at the 4-hydroxybenzoyl carbon of the enzymeanhydride intermediate. Mutation E73D switches the function of the carboxylate residue from nucleophilic catalysis to base catalysis and thus, the reaction from a two-step process involving a covalent enzyme intermediate to a single-step hydrolysis reaction. The substrate nucleotide unit is bound to the enzyme surface [Arthrobacter sp., Arthrobacter sp. SU / DSM 20407]
KM: 0.00038 mM for 4-hydroxybenzoyl-CoA (mutant T77D, pH 7.5, 25°C) [Arthrobacter sp.]; 0.00077 mM for 4-hydroxybenzoyl-CoA (mutant T77S, pH 7.5, 25°C) [Arthrobacter sp.]; 0.0012 mM for 4-hydroxybenzoyl-CoA (wild-type, pH 7.5, 25°C) [Arthrobacter sp.]; 0.0012 mM for 4-hydroxybenzoyl-CoA (mutant T77A, pH 7.5, 25°C) [Arthrobacter sp.]; 0.0016 mM for 4-hydroxybenzoyl-CoA (mutant Q58A, pH 7.5, 25°C) [Arthrobacter sp.]; 0.0016 mM for 4-hydroxybenzoyl-CoA (mutant S120A, pH 7.5, 25°C) [Arthrobacter sp.]; 0.004 mM for 4-hydroxybenzoyl-CoA (mutant D31A, pH 7.5, 25°C) [Arthrobacter sp.]; 0.004 mM for 4-hydroxybenzoyl-CoA (mutant Q58E, pH 7.5, 25°C) [Arthrobacter sp.]; 0.0046 mM for 4-hydroxybenzoyl-CoA (mutant E73D/T77A, pH 7.5, 25°C) [Arthrobacter sp.]; 0.0055 mM for 4-hydroxybenzoyl-CoA (mutant T77V, pH 7.5, 25°C) [Arthrobacter sp.]; 0.0061 mM for 4-hydroxybenzoyl-CoA (mutant T121A, pH 7.5, 25°C) [Arthrobacter sp.]; 0.0128 mM for 4-hydroxybenzoyl-CoA (mutant D31N, pH 7.5, 25°C) [Arthrobacter sp.]; 0.013 mM for 4-hydroxybenzoyl-CoA (mutant E73D/T77S, pH 7.5, 25°C) [Arthrobacter sp.]; 0.014 mM for 4-hydroxybenzoyl-CoA (mutant R102A, pH 7.5, 25°C) [Arthrobacter sp.]; 0.0142 mM for 4-hydroxybenzoyl-CoA (mutant E73Q, pH 7.5, 25°C) [Arthrobacter sp.]; 0.015 mM for 4-hydroxybenzoyl-CoA (mutant R150A, pH 7.5, 25°C) [Arthrobacter sp.]; 0.018 mM for 4-hydroxybenzoyl-CoA (mutant E73D, pH 7.5, 25°C) [Arthrobacter sp.]; 0.096 mM for 4-hydroxybenzoyl-CoA (mutant E78A, pH 7.5, 25°C) [Arthrobacter sp.]; 0.18 mM for 4-hydroxybenzoyl-CoA (mutant Q58D, pH 7.5, 25°C) [Arthrobacter sp.]; 0.237 mM for 4-hydroxybenzoyl-CoA (mutant H64Q, pH 7.5, 25°C) [Arthrobacter sp.]; 0.51 mM for 4-hydroxybenzoyl-CoA (mutant H64A, pH 7.5, 25°C) [Arthrobacter sp.]
kcat: 0.0001 s-1 for 4-hydroxybenzoyl-CoA (mutant E73A, pH 7.5, 25°C) [Arthrobacter sp.]; 0.0017 s-1 for 4-hydroxybenzoyl-CoA (mutant E73Q, pH 7.5, 25°C) [Arthrobacter sp.]; 0.0103 s-1 for 4-hydroxybenzoyl-CoA (mutant T77D, pH 7.5, 25°C) [Arthrobacter sp.]; 0.0417 s-1 for 4-hydroxybenzoyl-CoA (mutant D31A, pH 7.5, 25°C) [Arthrobacter sp.]; 0.123 s-1 for 4-hydroxybenzoyl-CoA (mutant E73D, pH 7.5, 25°C) [Arthrobacter sp.]; 0.127 s-1 for 4-hydroxybenzoyl-CoA (mutant Q58A, pH 7.5, 25°C) [Arthrobacter sp.]; 0.129 s-1 for 4-hydroxybenzoyl-CoA (mutant E73D/T77S, pH 7.5, 25°C) [Arthrobacter sp.]; 0.13 s-1 for 4-hydroxybenzoyl-CoA (mutant Q58D, pH 7.5, 25°C) [Arthrobacter sp.]; 0.15 s-1 for 4-hydroxybenzoyl-CoA (mutant H64A, pH 7.5, 25°C) [Arthrobacter sp.]; 0.17 s-1 for 4-hydroxybenzoyl-CoA (mutant T77V, pH 7.5, 25°C) [Arthrobacter sp.]; 0.28 s-1 for 4-hydroxybenzoyl-CoA (mutant H64Q, pH 7.5, 25°C) [Arthrobacter sp.]; 0.364 s-1 for 4-hydroxybenzoyl-CoA (mutant Q58E, pH 7.5, 25°C) [Arthrobacter sp.]; 1.08 s-1 for 4-hydroxybenzoyl-CoA (mutant E78A, pH 7.5, 25°C) [Arthrobacter sp.]; 1.15 s-1 for 4-hydroxybenzoyl-CoA (mutant D31N, pH 7.5, 25°C) [Arthrobacter sp.]; 1.54 s-1 for 4-hydroxybenzoyl-CoA (mutant E73D/T77A, pH 7.5, 25°C) [Arthrobacter sp.]; 2.09 s-1 for 4-hydroxybenzoyl-CoA (mutant T77A, pH 7.5, 25°C) [Arthrobacter sp.]; 2.4 s-1 for 4-hydroxybenzoyl-CoA (wild-type, solvent D2O, pH 7.5, 25°C) [Arthrobacter sp.]; 3.16 s-1 for 4-hydroxybenzoyl-CoA (mutant T77S, pH 7.5, 25°C) [Arthrobacter sp.]; 6.7 s-1 for 4-hydroxybenzoyl-CoA (wild-type, pH 7.5, 25°C) [Arthrobacter sp.]; 9.5 s-1 for 4-hydroxybenzoyl-CoA (mutant R150A, pH 7.5, 25°C) [Arthrobacter sp.]; 9.7 s-1 for 4-hydroxybenzoyl-CoA (mutant T121A, pH 7.5, 25°C) [Arthrobacter sp.]; 10.1 s-1 for 4-hydroxybenzoyl-CoA (mutant S120A, pH 7.5, 25°C) [Arthrobacter sp.]; 99 s-1 for 4-hydroxybenzoyl-CoA (mutant R102A, pH 7.5, 25°C) [Arthrobacter sp.]
kcat/KM: 0.12 mM-1 s-1 for 4-hydroxybenzoyl-CoA (mutant E73Q, pH 7.5, 25°C) [Arthrobacter sp.]; 0.29 mM-1 s-1 for 4-hydroxybenzoyl-CoA (mutant H64A, pH 7.5, 25°C) [Arthrobacter sp.]; 1.1 mM-1 s-1 for 4-hydroxybenzoyl-CoA (mutant E78A, pH 7.5, 25°C) [Arthrobacter sp.]; 1.2 mM-1 s-1 for 4-hydroxybenzoyl-CoA (mutant H64Q, pH 7.5, 25°C) [Arthrobacter sp.]; 6.8 mM-1 s-1 for 4-hydroxybenzoyl-CoA (mutant E73D, pH 7.5, 25°C) [Arthrobacter sp.]; 10 mM-1 s-1 for 4-hydroxybenzoyl-CoA (mutant D31A, pH 7.5, 25°C) [Arthrobacter sp.]; 10 mM-1 s-1 for 4-hydroxybenzoyl-CoA (mutant E73D/T77S, pH 7.5, 25°C) [Arthrobacter sp.]; 27 mM-1 s-1 for 4-hydroxybenzoyl-CoA (mutant T77D, pH 7.5, 25°C) [Arthrobacter sp.]; 31 mM-1 s-1 for 4-hydroxybenzoyl-CoA (mutant T77V, pH 7.5, 25°C) [Arthrobacter sp.]; 72 mM-1 s-1 for 4-hydroxybenzoyl-CoA (mutant Q58D, pH 7.5, 25°C) [Arthrobacter sp.]; 79 mM-1 s-1 for 4-hydroxybenzoyl-CoA (mutant Q58A, pH 7.5, 25°C) [Arthrobacter sp.]; 90 mM-1 s-1 for 4-hydroxybenzoyl-CoA (mutant D31N, pH 7.5, 25°C) [Arthrobacter sp.]; 91 mM-1 s-1 for 4-hydroxybenzoyl-CoA (mutant Q58E, pH 7.5, 25°C) [Arthrobacter sp.]; 340 mM-1 s-1 for 4-hydroxybenzoyl-CoA (mutant E73D/T77A, pH 7.5, 25°C) [Arthrobacter sp.]; 630 mM-1 s-1 for 4-hydroxybenzoyl-CoA (mutant R150A, pH 7.5, 25°C) [Arthrobacter sp.]; 710 mM-1 s-1 for 4-hydroxybenzoyl-CoA (mutant R102A, pH 7.5, 25°C) [Arthrobacter sp.]; 1600 mM-1 s-1 for 4-hydroxybenzoyl-CoA (mutant T121A, pH 7.5, 25°C) [Arthrobacter sp.]; 1700 mM-1 s-1 for 4-hydroxybenzoyl-CoA (mutant T77A, pH 7.5, 25°C) [Arthrobacter sp.]; 4100 mM-1 s-1 for 4-hydroxybenzoyl-CoA (mutant T77S, pH 7.5, 25°C) [Arthrobacter sp.]; 5400 mM-1 s-1 for 4-hydroxybenzoyl-CoA (wild-type, pH 7.5, 25°C) [Arthrobacter sp.]; 6300 mM-1 s-1 for 4-hydroxybenzoyl-CoA (mutant S120A, pH 7.5, 25°C) [Arthrobacter sp.]
Variants: D31A (steady-state kinetic analysis) [Arthrobacter sp.]; D31N (steady-state kinetic analysis) [Arthrobacter sp.]; E73A (steady-state kinetic analysis, crystallization data) [Arthrobacter sp.]; E73D (mutation switches the function of the carboxylate residue from nucleophilic catalysis to base catalysis and thus, the reaction from a two-step process involving a covalent enzyme intermediate to a single-step hydrolysis reaction) [Arthrobacter sp.]; E73D (steady-state kinetic analysis) [Arthrobacter sp.]; E73D/T77A (mutant regains most of the catalytic efficiency lost in the E73D single mutant) [Arthrobacter sp.]; E73D/T77S (steady-state kinetic analysis) [Arthrobacter sp.]; E73Q (steady-state kinetic analysis, crystallization data) [Arthrobacter sp.]; E78A (steady-state kinetic analysis) [Arthrobacter sp.]; H64A (steady-state kinetic analysis, crystallization data) [Arthrobacter sp.]; H64Q (steady-state kinetic analysis) [Arthrobacter sp.]; Q58A (steady-state kinetic analysis, crystallization data) [Arthrobacter sp.]; Q58D (steady-state kinetic analysis) [Arthrobacter sp.]; Q58D/E73D NA (complete loss of activity) [Arthrobacter sp.]; Q58E (steady-state kinetic analysis) [Arthrobacter sp.]; Q58E/E73A NA (complete loss of activity) [Arthrobacter sp.]; Q58E/E73Q NA (complete loss of activity) [Arthrobacter sp.]; R102A (steady-state kinetic analysis) [Arthrobacter sp.]; R150A (steady-state kinetic analysis) [Arthrobacter sp.]; S120A (steady-state kinetic analysis) [Arthrobacter sp.]; T121A (steady-state kinetic analysis) [Arthrobacter sp.]; T77A (configuration of the active site residues is unchanged. The Thr77 side chain is positioned to bind and orient a water molecule for attack at the benzoyl carbonyl carbon of the putative anhydride intermediate) [Arthrobacter sp.]; T77A (steady-state kinetic analysis, crystallization data) [Arthrobacter sp.]; T77D (steady-state kinetic analysis) [Arthrobacter sp.]; T77S (Ser77 is more effective than is the Thr77 at positioning the water for attack at the 4-hydroxybenzoyl carbonyl carbon of the anhydride intermediate) [Arthrobacter sp.]; T77S (steady-state kinetic analysis, crystallization data) [Arthrobacter sp.]; T77V (steady-state kinetic analysis) [Arthrobacter sp.]
Crystal structure: wild-type and mutant structures in complex with ligands 4-hydroxybenzoyl-CoA or CoA [Arthrobacter sp.]

Zhuang, Z.; Latham, J.; Song, F.; Zhang, W.; Trujillo, M.; Dunaway-Mariano, D. Investigation of the catalytic mechanism of the hotdog-fold enzyme superfamily Pseudomonas sp. strain CBS3 4-hydroxybenzoyl-CoA thioesterase (2012), Biochemistry, 51, 786-794.
Organisms: Pseudomonas sp., Pseudomonas sp. CBS-3
Protein: P56653 [Pseudomonas sp., Pseudomonas sp. CBS-3]
Substrates and products: reaction proceeds via formation of an aspartyl17-(4-hydroxybenzoyl)anhydride intermediate that undergoes rate-limiting hydrolytic cleavage at the hydroxybenzoyl carbonyl carbon atom. CoA and 4-hydroxybenzoate binding is weak [Pseudomonas sp., Pseudomonas sp. CBS-3]